Type: synthetic organic

Targets:
1. NUAK family kinase 1 [NUAK1] (inhibitor, inhibition; pIC50 7.7; human; PMID 24171924)
2. NUAK family, SNF1-like kinase, 2 [NUAK2] (inhibitor, inhibition; pIC50 7.0; human; PMID 24171924)

Ligand: WZ4003